TFIIA (TFIIA [nucleoplasm])
Signalling relations curated in SPIKE. Organism: Homo sapiens.
Generated from Reactome TFIIA__nucleoplasm_1

- Complex with members: GTF2A2, GTF2A1